MNXR123826: RXNQT-4315.c

Reaction: (Z)-1-(L-cystein-S-yl)-N-hydroxy-omega-(methylsulfanyl)hexan-1-imine + NADP(+) + 2 H2O = H(+) + (E)-6-(methylsulfanyl)hexanal oxime + O2 + L-cysteine + NADPH
Mass and charge balanced.
Compounds:
- (Z)-1-(L-cystein-S-yl)-N-hydroxy-omega-(methylsulfanyl)hexan-1-imine (MNXM12911; metacycM:CPDQT-407), C10H20N2O3S2, charge 0, SMILES CSCCCCC/C(=N/O)SC[C@H]([NH3+])C(=O)[O-]
- NADP(+) (MNXM5; chebi:58349), C21H25N7O17P3, charge -3, SMILES NC(=O)C1=CC=C[N+]([C@@H]2O[C@H](COP(=O)([O-])OP(=O)([O-])OC[C@H]3O[C@@H](N4C=NC5=C4N=CN=C5N)[C@H](OP(=O)([O-])[O-])[C@@H]3O)[C@@H](O)[C@H]2O)=C1
- H2O (WATER; mnx:WATER), H2O, charge 0, SMILES [H]O[H]
- H(+) (MNXM1; mnx:PROTON), H, charge 1, SMILES [H+]
- (E)-6-(methylsulfanyl)hexanal oxime (MNXM3517; chebi:134681), C7H15NOS, charge 0, SMILES CSCCCCC/C=N/O
- O2 (MNXM735438; chebi:15379), O2, charge 0, SMILES O=O
- L-cysteine (MNXM738068; chebi:35235), C3H7NO2S, charge 0, SMILES [NH3+][C@@H](CS)C(=O)[O-]
- NADPH (MNXM738702; chebi:57783), C21H26N7O17P3, charge -4, SMILES NC(=O)C1=CN([C@@H]2O[C@H](COP(=O)([O-])OP(=O)([O-])OC[C@H]3O[C@@H](N4C=NC5=C4N=CN=C5N)[C@H](OP(=O)([O-])[O-])[C@@H]3O)[C@@H](O)[C@H]2O)C=CC1

The same reaction in each source database:
- MetaCyc RXNQT-4315: H+ + (E)-6-(methylsulfanyl)hexanal oxime + NADPH + dioxygen + L-cysteine => (Z)-1-(L-cystein-S-yl)-N-hydroxy-omega-(methylsulfanyl)hexan-1-imine + NADP+ + 2 H2O
- ModelSEED rxn27037 (RXNQT-4315.c): NADPH + O2 + H+ + L-Cysteine + 6-Methylthiohexanaldoxime = 2 H2O + NADP + S-6-methylthiohexylhydroximoyl-L-cysteine
